celastrol
Sus scrofa, Comparative Toxicogenomics Database, MeSH C050414

Effects on cell and tissue processes:
- [deoxynivalenol affects regulation of cellular metabolic process] which results in decreased abundance of celastrol, in Intestinal Mucosa, Cell Line (PMID 35307453)
